1,2-di-(9Z-octadecenoyl)-sn-glycero-3-phospho-1D-myo-inositol + H2O = 2-(9Z-octadecenoyl)-sn-glycero-3-phospho-1D-myo-inositol + (9Z)-octadecenoate + H(+)
Rhea reaction RHEA:76979

Left side:
- 1,2-di-(9Z-octadecenoyl)-sn-glycero-3-phospho-1D-myo-inositol [1,2-dioleoyl-sn-glycero-3-phospho-1D-myo-inositol(1−)]: CHEBI:195485; formula C45H82O13P, charge -1; SMILES CCCCCCCC/C=C\CCCCCCCC(=O)OC[C@H](COP(=O)([O-])O[C@@H]1[C@H](O)[C@H](O)[C@@H](O)[C@H](O)[C@H]1O)OC(=O)CCCCCCC/C=C\CCCCCCCC
- H2O [water]: CHEBI:15377; formula H2O, charge 0; SMILES O
Right side:
- 2-(9Z-octadecenoyl)-sn-glycero-3-phospho-1D-myo-inositol [2-oleoyl-sn-glycero-3-phospho-1D-myo-inositol(1−)]: CHEBI:195487; formula C27H50O12P, charge -1; SMILES CCCCCCCC/C=C\CCCCCCCC(=O)O[C@H](CO)COP(=O)([O-])O[C@@H]1[C@H](O)[C@H](O)[C@@H](O)[C@H](O)[C@H]1O
- (9Z)-octadecenoate [oleate]: CHEBI:30823; formula C18H33O2, charge -1; SMILES CCCCCCCC/C=C\CCCCCCCC(=O)[O-]
- H(+) [hydron]: CHEBI:15378; formula H, charge 1; SMILES [H+]
Reaction SMILES (left to right): CCCCCCCC/C=C\CCCCCCCC(=O)OC[C@H](COP(=O)([O-])O[C@@H]1[C@H](O)[C@H](O)[C@@H](O)[C@H](O)[C@H]1O)OC(=O)CCCCCCC/C=C\CCCCCCCC.[H]O[H]>>CCCCCCCC/C=C\CCCCCCCC(=O)O[C@H](CO)COP(=O)([O-])O[C@@H]1[C@H](O)[C@H](O)[C@@H](O)[C@H](O)[C@H]1O.CCCCCCCC/C=C\CCCCCCCC(=O)[O-].[H+]
Status: approved, chemically balanced.
Gene Ontology function: GO:0008970 glycerophospholipid phospholipase A1 activity
Specific form of: a 1,2-diacyl-sn-glycero-3-phospho-(1D-myo-inositol) + H2O = a 2-acyl-sn-glycero-3-phospho-D-myo-inositol + a fatty acid + H(+) (RHEA:35263)

Enzymes curated in Swiss-Prot (3 proteins, 3 organisms):
- Bos taurus (Bovine): DDHD1, Phospholipase DDHD1 (O46606; physiological direction left-to-right; by similarity)
- Homo sapiens (Human): DDHD1, Phospholipase DDHD1 (Q8NEL9; physiological direction left-to-right; curator inference; PMID:37189713)
- Mus musculus (Mouse): Ddhd1, Phospholipase DDHD1 (Q80YA3; physiological direction left-to-right; curator inference; PMID:37189713)

Literature: PMID:37189713
